The Fimbrilin/Protein Exporter (FPE) Family (TC 3.A.14)
=======================================================

Transporter Classification Database family. Class 3: Primary Active Transporters; subclass 3.A: P-P-bond-hydrolysis-driven transporters.

Each of the protein exporters in the FPE family consists of two constituents, an integral membrane protein having 320-420 amino acyl residues and 3 putative TMSs, and an ATPase localized to the cytoplasmic side of the membrane and having 350-570 amino acyl residues and Walker ATP binding motifs. These proteins are believed to function together in the ATP-hydrolysis-dependent export of proteins across the cytoplasmic membranes of Gram-positive and Gram-negative bacteria. Some of these proteins are homologous to proteins required for export of substrate proteins across the outer membranes of Gram-negative bacteria via the main terminal branch (TC #3.A.15). Briley et al. (2011) have shown that the secretion ATPase ComGA is required for the binding and transport of transforming DNA.

The generalized transport reaction believed to be catalyzed by FPE systems is:

Protein (in) + ATP → Protein (out) + ADP + Pi